[amino-group carrier protein]-C-terminal-gamma-(L-lysyl)-L-glutamate (cpd43289) in ModelSEED biochemistry

Consumed in:
- 2-Oxoglutarate + [amino-group carrier protein]-C-terminal-gamma-(L-lysyl)-L-glutamate <=> L-Glutamate + [amino-group carrier protein]-C-terminal-N-(1-carboxy-5-oxopentan-1-yl)-L-glutamine (rxn51465)
- H2O + [amino-group carrier protein]-C-terminal-gamma-(L-lysyl)-L-glutamate <=> L-Lysine + [amino-group carrier protein]-C-terminal-L-glutamate (rxn52673)